vanillyl alcohol:oxygen oxidoreductase
KEGG reaction R02877

Equation:
Vanillyl alcohol + Oxygen <=> 4-Hydroxy-3-methoxy-benzaldehyde + Hydrogen peroxide

Compounds:
* Oxygen (C00007, O2)
* Hydrogen peroxide (C00027, H2O2)
* 4-Hydroxy-3-methoxy-benzaldehyde (C00755, C8H8O3)
* Vanillyl alcohol (C06317, C8H10O3)

Substrate-product pairs:
* 4-Hydroxy-3-methoxy-benzaldehyde / Vanillyl alcohol (RC00116)
* Oxygen / Hydrogen peroxide (RC02755)

Pathways:
* Aminobenzoate degradation (map00627)
* Microbial metabolism in diverse environments (map01120)

Enzymes:
* vanillyl-alcohol oxidase (EC 1.1.3.38)

Cross-references:
* RHEA: 10039
